FAM110A
Organism: Homo sapiens
Identifier: Q9BQ89
Protein name: Protein FAM110A

Regulation collected from pathway and interaction resources:
- CSNK1E (Casein kinase I isoform epsilon) activates FAM110A [HINT, IntAct, Lit-BM-17, Wang; PMID 32707033, 21900206, 21988832]
- Signalling regulators without a cited paper, each activates FAM110A: DYRK2, NPR2, SCYL2 [Wang]
- Binding partners, no direction known: ABL1 [DOMINO, SPIKE; PMID 17474147]; FYN [DOMINO, SPIKE; PMID 17474147]; KRT15 [HuRI, IntAct; PMID 25416956, 32296183]; KRT31 [HuRI, IntAct; PMID 25416956, 32296183]; MKRN3 [HuRI, IntAct; PMID 25416956, 32296183]; MTUS2 [HuRI, IntAct; PMID 30886144, 32296183]; NCK1 [DOMINO, SPIKE; PMID 17474147]; RINT1 [HuRI, IntAct; PMID 25416956, 32296183]; TRIM23 [HuRI, InnateDB, IntAct; PMID 25416956, 32296183]; TRIM54 [HuRI, IntAct; PMID 25416956, 32296183]; USHBP1 [HuRI, IntAct; PMID 25416956, 32296183]

Intercellular roles and location: intracellular